pum3 (ZFIN:ZDB-GENE-030131-9808)
GO-CAM causal activity model. Organism: Danio rerio.

Annotated activities:
- pum3 acts causally upstream of or within primordial germ cell migration [PMID 19319195]